Influenza A Virus production increased leads to Influenza A Virus (IAV) budding
Key event relationship 3053, AOP-Wiki
Upstream event: Influenza A Virus production increased
Downstream event: Influenza A Virus (IAV) budding

Part of:
- Binding of Influenza A Virus (IAV) to Sialic Acid Glycan Receptor leads to viral infection proliferation (AOP 506)